MNXR153480: Fatty acid CoA ligase octadecanoate

Reaction: diphosphate (MNXM11) + AMP (MNXM728294) + Stearyl CoA n C180CoA (MNXM733343) = octadecanoate (MNXM236) + ATP (MNXM3) + CoA (MNXM727276)
Not balanced or not checked.
Compounds:
- diphosphate (MNXM11; chebi:33019), HO7P2, charge -3, SMILES [H]OP(=O)([O-])OP(=O)([O-])[O-]
- AMP (MNXM728294; chebi:456215), C10H12N5O7P, charge -2, SMILES NC1=NC=NC2=C1N=CN2[C@@H]1O[C@H](COP(=O)([O-])[O-])[C@@H](O)[C@H]1O
- Stearyl CoA n C180CoA (MNXM733343; biggM:strcoa)
- octadecanoate (MNXM236; chebi:25629), C18H35O2, charge -1, SMILES CCCCCCCCCCCCCCCCCC(=O)[O-]
- ATP (MNXM3; chebi:30616), C10H12N5O13P3, charge -4, SMILES NC1=NC=NC2=C1N=CN2[C@@H]1O[C@H](COP(=O)([O-])OP(=O)([O-])OP(=O)([O-])[O-])[C@@H](O)[C@H]1O
- CoA (MNXM727276; chebi:57287), C21H32N7O16P3S, charge -4, SMILES CC(C)(COP(=O)([O-])OP(=O)([O-])OC[C@H]1O[C@@H](N2C=NC3=C2N=CN=C3N)[C@H](O)[C@@H]1OP(=O)([O-])[O-])[C@@H](O)C(=O)NCCC(=O)NCCS
EC numbers: 6.2.1.3 (long-chain-fatty-acid--CoA ligase)

The same reaction in each source database:
- BiGG FACOAL180_2 (Fatty acid CoA ligase octadecanoate): AMP C10H12N5O7P + Diphosphate + Stearyl CoA  n C180CoA  C39H66N7O17P3S = ATP C10H12N5O13P3 + Coenzyme A + Octadecanoate (n-C18:0)
